Btg2 (MGI:MGI:108384)
Organism: Mus musculus
Type: Gene Ontology causal activity model

Annotated activities:
- Btg2 acts causally upstream of or within negative regulation of neural precursor cell proliferation [mutant phenotype: PMID 20020054]
- Btg2 acts causally upstream of or within DNA damage response [sequence orthology: GO_REF:0000008]
- Btg2 acts causally upstream of or within dentate gyrus development (results in development of dentate gyrus granule cell layer) [mutant phenotype: PMID 20020054]
- Btg2 acts causally upstream of or within protein methylation [direct assay: PMID 8663146]
- Btg2 acts causally upstream of or within anterior/posterior pattern specification (occurs in tail vertebral pre-cartilage condensation) [mutant phenotype: PMID 15542835]
- Btg2 acts causally upstream of or within negative regulation of transcription by RNA polymerase II [sequence orthology: GO_REF:0000008]
- Btg2 acts causally upstream of or within central nervous system neuron development (results in development of dentate gyrus granule cell layer) [mutant phenotype: PMID 20020054]
- Btg2 acts causally upstream of or within negative regulation of apoptotic process [sequence orthology: GO_REF:0000008]
- Btg2 acts causally upstream of or within skeletal muscle cell differentiation [mutant phenotype: PMID 22147266]
- Btg2 acts causally upstream of or within positive regulation of nuclear-transcribed mRNA poly(A) tail shortening [sequence orthology: GO_REF:0000008]
- Btg2 acts causally upstream of or within neuron differentiation [sequence orthology: GO_REF:0000008]
- Btg2 acts causally upstream of or within anterior/posterior pattern specification (occurs in thoracic vertebral cartilage condensation) [mutant phenotype: PMID 15542835]
- Btg2 acts causally upstream of or within associative learning [mutant phenotype: PMID 20020054]
- Btg2 has protein binding [physical interaction: PMID 8663146]
- Btg2 has protein binding; input Smad1 [physical interaction: PMID 15542835]
- Btg2 has protein binding; input Smad9 [physical interaction: PMID 15542835]
- Btg2 has transcription corepressor activity [sequence orthology: GO_REF:0000008]